Centelloside biosynthetic pathway and gene expression profile
Enhancing Centelloside Production in Centella asiatica Hairy Root Lines through Metabolic Engineering of Triterpene Biosynthetic Pathway Early Genes. Miguel Angel Alcalde, et al. Plants (Basel). 2023 Oct;12(19):3363. PMC10574710, F1

Overview of the centelloside biosynthetic pathway and gene expression profile. L1 denotes the control line, while LST, LS, and LT represent the transformed lines. The reddish heatmap indicates the upregulation (UP) or downregulation (DOWN) of gene expression for HMGR (encoding the 3-hydroxy-3-methylglutaryl coenzyme A reductase), SQS (encoding squalene synthase), β-AS (encoding beta amyrin synthase), CYP83 (cytochrome CYP716A83), CYP19 (cytochrome CYP714E19), CYP11 (cytochrome CYP716C11), and UGT (UGT73AD1). The bluish heatmap reflects the fold change in gene expression of At-SQS (squalene synthase from Arabidopsis thaliana).

Automatic matches of the figure's words to Homo sapiens gene names (unchecked): SLC35A2, UGT1A, UGT1A1, UGT1A2P, UGT1A3, UGT1A4, UGT1A5, UGT1A6, UGT1A7, UGT1A8, UGT1A9, UGT1A10, UGT1A11P, UGT1A12P, UGT1A13P, UGT2A1, UGT2A2, UGT2A3, UGT2B4, UGT2B7, UGT2B10, UGT2B11, UGT2B15, UGT2B17, UGT2B24P, UGT2B25P, UGT2B26P, UGT2B27P, UGT2B28, UGT2B29P, UGT3A1, UGT3A2, UGT8, HMGA1, FDFT1, CYP11A1, CYP11B1, CYP11B2, CYP19A1, BAS
